MNXR204033: reaction in the MetaNetX namespace

Reaction: 5,8,11,14,17-eicosapentenoylcoa + H2O = H(+) + CoA + 5,8,11,14,17-Eicosapentenoic Acid
Mass and charge balanced.
Compounds:
- 5,8,11,14,17-eicosapentenoylcoa (MNXM1560292; vmhM:5eipencoa), C41H60N7O17P3S, charge -4, SMILES CC/C=C/C/C=C/C/C=C/C/C=C/C/C=C/CCCC(=O)SCCN=C([O-])CCN=C([O-])[C@H](O)C(C)(C)COP(=O)(O)OP(=O)(O)OC[C@H]1O[C@@H](N2C=NC3=C(N)N=CN=C32)[C@H](O)[C@@H]1OP(=O)([O-])[O-]
- H2O (WATER; mnx:WATER), H2O, charge 0, SMILES [H]O[H]
- H(+) (MNXM1; mnx:PROTON), H, charge 1, SMILES [H+]
- CoA (MNXM727276; chebi:57287), C21H32N7O16P3S, charge -4, SMILES CC(C)(COP(=O)([O-])OP(=O)([O-])OC[C@H]1O[C@@H](N2C=NC3=C2N=CN=C3N)[C@H](O)[C@@H]1OP(=O)([O-])[O-])[C@@H](O)C(=O)NCCC(=O)NCCS
- 5,8,11,14,17-Eicosapentenoic Acid (MNXM744455; biggM:5eipenc), C20H29O2, charge -1, SMILES CCCC/C=C/C/C=C/C/C=C/C/C=C/C/C=C/CC(=O)[O-]

The same reaction in each source database:
- VMH 5EIPENCm: Water + 5,8,11,14,17-eicosapentenoylcoa => h + Coenzyme A + 5,8,11,14,17-Eicosapentenoic Acid
